((3Z)-N-(3-chlorophenyl)-3-((3,5-dimethyl-4-((4-methylpiperazin-1-yl)carbonyl)-1H-pyrrol-2-yl)methylene)-N-methyl-2-oxo-2,3-dihydro-1H-indole-5-sulfonamide)
Mus musculus, Comparative Toxicogenomics Database, MeSH C478479

Interactions in context:
- ((3Z)-N-(3-chlorophenyl)-3-((3,5-dimethyl-4-((4-methylpiperazin-1-yl)carbonyl)-1H-pyrrol-2-yl)methylene)-N-methyl-2-oxo-2,3-dihydro-1H-indole-5-sulfonamide) inhibits the reaction [Berberine inhibits the reaction [Bleomycin results in decreased expression of PTEN mRNA]] (PMID 29408570)

Effects on cell and tissue processes:
- ((3Z)-N-(3-chlorophenyl)-3-((3,5-dimethyl-4-((4-methylpiperazin-1-yl)carbonyl)-1H-pyrrol-2-yl)methylene)-N-methyl-2-oxo-2,3-dihydro-1H-indole-5-sulfonamide) results in increased negative regulation of response to drug, in Lung (PMID 29408570)
- [((3Z)-N-(3-chlorophenyl)-3-((3,5-dimethyl-4-((4-methylpiperazin-1-yl)carbonyl)-1H-pyrrol-2-yl)methylene)-N-methyl-2-oxo-2,3-dihydro-1H-indole-5-sulfonamide) results in increased negative regulation of response to drug] which results in decreased susceptibility to Berberine, in Lung (PMID 29408570)
